# SARS-CoV NSP3-NSP4-NSP6 complex
Organism: Severe acute respiratory syndrome-related coronavirus
Complex Portal accession: CPX-5721

Complex of the SARS-CoV coronavirus involved in replication. Potentially acts by inducing rearrangement of the host membranes to form double-membrane vesicles which may form a framework for viral genome replication by localizing and concentrating the necessary factors and possibly providing protection from host cell defenses. The multi-spanning transmembrane domains in nsp3, nsp4 and nsp6 may serve as a scaffold for the assembly of the membrane-associated replication/transcription complex (RTC), a large multisubunit assembly that is comprised of more than a dozen proteins.

Properties: The luminal loops of nsp3 and nsp4 are required to initiate rearrangement of the ER membrane and produce the double-membrane vesicles.

Gene Ontology: host cell membrane (GO:0033644); viral replication complex formation and maintenance (GO:0046786); viral RNA genome replication (GO:0039694)

Components:
rep processed chain (Replicase polyprotein 1ab, UniProt P0C6X7-PRO_0000037311)
rep processed chain (Replicase polyprotein 1ab, UniProt P0C6X7-PRO_0000037313)
rep processed chain (Replicase polyprotein 1ab, UniProt P0C6X7-PRO_0000283841)

Disease: Severe acute respiratory syndrome (SARS) [EFO:0000694]: A viral respiratory infection caused by the SARS coronavirus. It is transmitted through close person-to-person contact. It is manifested with high fever, headache, dry cough and myalgias. It may progress to pneumonia and cause death.
EC: 3.4.22.69, 3.4.19.12
Rhea reactions: RHEA:13065
Reactome: R-COV-9686008
Evidence: biological system reconstruction evidence based on inference from background scientific knowledge used in manual assertion (ECO:0005547)
References: PMID 23943763, PMID 18255185